SynGO synapse annotation of tom-1
GO-CAM causal activity model. Organism: Caenorhabditis elegans.
Rationale: In this paper, McEwen investigate the role of tomosyn-1 in C. elegans mutants lacking the protein (TOMO-1 mut). McEwen et al observe increased Ach secretion at tomo-1 mut body muscles by recording EPSCs. The authors find that stimulus-evoked EPSC amplitudes and total synaptic charge transfer are significantly increased in mutants (Fig. 1 A-D). This results suggest that tomosyn acts as inhibitor of synaptic transmission. In this line of experiments, by measuring of hypertonic sucrose evoked response, the authors show more than 400% increase in EPSC and total synaptic charge transfer, indicating that the increased secretion of Ach in tomo-1 mut is caused by increase in the pool of primed SVs (fig. 4A,B) These results are consistent with the reports mentioned in the additional literature, showing that overexpression of tomosyn in chromaffin cells reduces the number of primed vesicles (see Hatsuzawa 2003, Gracheva 2006 and Yizhar 2004).. Experimental description: Introduction and materials&methods Characterization of Additional Splice Forms of tomo-1 During cloning of tomo-1,we discovered two additional splice forms of tomo-1 that were not described in Wormbase or represented in EST libraries. Immunolabeling, Subcellular Fractionation, and Coimmunoprecipitations For immunolabeling experiments, wild-type and tomo-1(nu468) worms were fixed using Bouin's fixative (Nonet et al., 1997) and la- beled with either antibodies to UNC-64 Syntaxin (1:500), RIC-4 SNAP-25 (1:500), or UNC-10 RIM1 (1:50,000) (Koushika et al., 2001; Saifee et al., 1998; Weimer et al., 2003).
Gene products: tom-1

Annotated activities:
1. activity of tom-1 [cell-free assay, knockout, over expression analysis, patch-clamp recording, wide-field fluorescence microscopy: PMID 16880125]
   part of: regulation of synaptic vesicle priming [PMID 16880125]